DHRS9 (Dehydrogenase/reductase SDR family member 9, Q9BPW9), Homo sapiens
============================================================

Lipid metabolism enzyme curated in SwissLipids (SLP:000000793). Curated reactions: 5.

1. androsterone + NAD+ => NADH + 5alpha-androstane-3,17-dione + H+ (RHEA:20382)
2. NAD+ + 17beta-hydroxy-5alpha-androstan-3-one => NADH + 5alpha-androstane-3,17-dione + H+ (RHEA:41993)
3. NAD+ + 3alpha-hydroxy-5alpha-pregnan-20-one => 5alpha-pregnane-3,20-dione + NADH + H+ (RHEA:41981)
4. 5alpha-pregnane-3,20-dione + NADH + H(+) => 3beta-hydroxy-5alpha-pregnane-20-one + NAD(+) (RHEA:41990)
5. NAD+ + 5alpha-androstane-3alpha,17beta-diol => 17beta-hydroxy-5alpha-androstan-3-one + H+ + NADH (RHEA:42005)